1,2-(9Z, 12Z-octadecadienoyl)-sn-glycero-3-phosphate (cpd25128) in ModelSEED biochemistry

formula C39H67O8P, charge -2, mass 696.0; SMILES CCCCC/C=C\C/C=C\CCCCCCCC(=O)OC[C@H](COP(=O)([O-])[O-])OC(=O)CCCCCCC/C=C\C/C=C\CCCCC; InChIKey OBXRDFNCKFWKNY-UCEXZFFASA-L

Synonyms: (2Z)-2,3-bis[(9Z,12Z)-octadeca-9,12-dienoyloxy]propyl phosphate; 1,2-di(9Z,12Z)-octadecadienoyl-sn-glycero-3-phosphate(2-); 1,2-di-(9Z,12Z-octadecadienoyl)-sn-glycero-3-phosphate; 1-18:2-2-18:2-phosphatidate; 1-18:2-2-18:2-phosphatidic acid; 18:2-18:2-PA; PA 18:2(omega-6)/18:2(omega-6)(2-)

MetaCyc CPD-8271; ChEBI 77128

Formed in:
- H2O [inside] + ATP [inside] + 1,2-(9Z, 12Z-octadecadienoyl)-sn-glycero-3-phosphate [inside] => ADP [inside] + Phosphate [inside] + H+ [inside] + 1,2-(9Z, 12Z-octadecadienoyl)-sn-glycero-3-phosphate [outside] (rxn18235, EC 3.6.3.1)
- ATP + 1,2-di-(9Z,12Z-octadecadienoyl)-sn-glycerol <=> ADP + H+ + 1,2-(9Z, 12Z-octadecadienoyl)-sn-glycero-3-phosphate (rxn51155)
Consumed in:
- H2O + 1,2-(9Z, 12Z-octadecadienoyl)-sn-glycero-3-phosphate => Phosphate + 1,2-di-(9Z,12Z-octadecadienoyl)-sn-glycerol (rxn51685)
- CTP + H+ + 1,2-(9Z, 12Z-octadecadienoyl)-sn-glycero-3-phosphate <=> PPi + 1,2-di-(9Z,12Z-octadecadienoyl)-sn-glycero-3-cytidine-5'-diphosphate (rxn52136)